# ITGA4-ITGB1-EMILIN1 complex

Organism: Homo sapiens
Source: CORUM
Purification: affinity chromatography technology
Reference: PMID 12456677

Subunits (3):
- EMILIN1 (elastin microfibril interfacer 1): EMILIN-1
- ITGA4 (integrin subunit alpha 4): Integrin alpha-4
- ITGB1 (integrin subunit beta 1): Integrin beta-1

Synonyms: integrin complex
Functions: cell adhesion; cell motility
